Rps3a1 (MGI:MGI:1202063)
GO-CAM causal activity model. Organism: Mus musculus.

Other statements:
- Rps3a1 (part of ribonucleoprotein complex) [PMID 18809582]